EC 2.3.3.21: (R)-citramalate synthase (BRENDA) (part 3 of 3)
Reaction: acetyl-CoA + pyruvate + H2O = CoA + (2R)-2-hydroxy-2-methylbutanedioate

Variants (continued):
- P493A (inhibition by isoleucine is greatly decreased); Leptospira interrogans [Zhang 2009]
- Q495A (changes hydrophobic residues at inhibitor binding site, minor effect on Km for acetyl-CoA but moderate decrease of kcat in the absence of inhibitor isoleucine, severely decreased inhibition by isoleucine (increase of IC50 and Ki values)); Leptospira interrogans [Zhang 2009]
- Q495A (exhibits significantly increased IC50 and Ki values for isoleucine); Leptospira interrogans [Zhang 2009]
- R16K/R16Q (LiCMS mutant, abolishes the enzymatic activity of LiCMS); Leptospira interrogans [Ma 2008]
- R16K/R16Q (construct for kinetic and mutagenesis studies of LiCMS); Leptospira interrogans [Ma 2008]
- R16K/R16Q (mutation of the active site); Leptospira interrogans [Ma 2008]
- T179A (LiCMS mutant, resultes in a 16.4fold increase in the Km for pyruvate and a 186fold decrease in the kcat, confirming its functional role in the binding of pyruvate and the catalytic reaction); Leptospira interrogans [Ma 2008]
- T179A (construct for kinetic and mutagenesis studies of LiCMS); Leptospira interrogans [Ma 2008]
- T179A (mutation of the active site); Leptospira interrogans [Ma 2008]
- T464A (changes hydrophobic residues at inhibitor binding site, minor effect on Km for acetyl-CoA but moderate decrease of kcat in the absence of inhibitor isoleucine, minor effect on IC50 and Ki values for isoleucine); Leptospira interrogans [Zhang 2009]
- T464A (minor effect on the IC50 and Ki values for isoleucine); Leptospira interrogans [Zhang 2009]
- V468A (changes hydrophobic residues at inhibitor binding site, minor effect on Km for acetyl-CoA but moderate decrease of kcat in the absence of inhibitor isoleucine, slightly increased inhibition by isoleucine, and inhibition by leucine); Leptospira interrogans [Zhang 2009]
- V468A (inhibition by isoleucine is slightly decreased); Leptospira interrogans [Zhang 2009]
- wild-typeDELTA (1-Propanol and 1-butanol production with CimA wild-type is 302 mg/l for 1-propanol and 18 mg/l for 1-butanol, production increased with wild-typeDELTA mutant 0.2fold for 1-propanol, production for 1-butanol is not detected); Methanocaldococcus jannaschii [Atsumi 2008]
- WTDELTA (wild-type delta, mutant generated by directed evolution); Methanocaldococcus jannaschii [Atsumi 2008]
- Y144A (LiCMS mutant); Leptospira interrogans [Ma 2008]
- Y144L (LiCMS mutant); Leptospira interrogans [Ma 2008]
- Y144L (construct for kinetic and mutagenesis studies of LiCMS); Leptospira interrogans [Ma 2008]
- Y144L (mutation of the substrate binding site); Leptospira interrogans [Ma 2008]
- Y144V (LiCMS mutant); Leptospira interrogans [Ma 2008]
- Y144V (construct for kinetic and mutagenesis studies of LiCMS); Leptospira interrogans [Ma 2008]
- Y144V (mutation of the substrate binding site); Leptospira interrogans [Ma 2008]
- Y312A (LiCMS mutant, abolishes the enzymatic activity of LiCMS); Leptospira interrogans [Ma 2008]
- Y312A (construct for kinetic and mutagenesis studies of LiCMS); Leptospira interrogans [Ma 2008]
- Y312A (mutation in the C-regional region of LiCMSN); Leptospira interrogans [Ma 2008]
- Y430L (changes hydrophobic residues at inhibitor binding site, minor effect on Km for acetyl-CoA but moderate decrease of kcat in the absence of inhibitor isoleucine, severely decreased inhibition by isoleucine (increase of IC50 and Ki values)); Leptospira interrogans [Zhang 2009]
- Y430L (inhibition by isoleucine is severely decreased); Leptospira interrogans [Zhang 2009]
- Y454A (changes hydrophobic residues at inhibitor binding site, minor effect on Km for acetyl-CoA but moderate decrease of kcat in the absence of inhibitor isoleucine, severely decreased inhibition by isoleucine (increase of IC50 and Ki values), slight inhibition by leucine); Leptospira interrogans [Zhang 2009]
- Y454A (inhibition by isoleucine is severely decreased. Lower Kcat/Km as the wild-type); Leptospira interrogans [Zhang 2009]

Subunits:
- x * 60000, recombinant His6-tagged enzyme, SDS-PAGE; Leptospira interrogans [Xu 2004]
- dimer (2 * 120000, a tetramer of 2 head to head dimers of the smaller subunit LiCMSC are formed in the presence of Zn2+); Leptospira interrogans [Zhang 2009]
- dimer (H400A/H408A mutant in solution, gel filtration); Leptospira interrogans [Zhang 2009]
- homodimer (catalytic domain consists of a TIM barrel flanked by an extended C-terminal region. It forms a homodimer in the crystal structure, and the active site is located at the centre of the TIM barrel near the C-terminal ends of the beta-strands and is composed of conserved residues of the beta-strands of one subunit and the C-terminal region of the other); Leptospira interrogans [Ma 2008]
- tetramer (purified wild-type in solution, gel filtration. Is presumably a tetramer due to the presence of Zn2+ co-purified with the enzyme from the expression system); Leptospira interrogans [Zhang 2009]

Molecular weight:
- 120000 Da (wild-type full-length, Zn2+ removed by EDTA, gel filtration analysis); Leptospira interrogans [Zhang 2009]
- 128000 Da (H400A/H408A mutant enzyme (preventing Zn2+-binding), gel filtration analysis); Leptospira interrogans [Zhang 2009]
- 14000 Da (corresponds to the C-terminal regulatory domain of LiCMS, SDS-PAGE); Leptospira interrogans [Ma 2008]
- 310000 Da (wild-type full-length, gel filtration analysis); Leptospira interrogans [Zhang 2009]
- 33000 Da (corresponds to the N-terminal catalytic domain of LiCMS, SDS-PAGE); Leptospira interrogans [Ma 2008]
- 56000 Da (determined by SDS-PAGE); Leptospira interrogans [Ma 2008]
- 60000 Da (x * 60000, recombinant His6-tagged enzyme, SDS-PAGE); Leptospira interrogans [Xu 2004]

pH optimum:
- 7.5 (assay at); Methanocaldococcus jannaschii, Crocosphaera subtropica ATCC 51142 [Howell 1999, Wu 2010]
- 7.5 (citrat malate synthase assay); Methanocaldococcus jannaschii [Atsumi 2008]
- 7.7 (activity assay); Leptospira interrogans [Ma 2008]
- 7.7 (enzymatic activity assay); Leptospira interrogans [Ma 2008]
- 8 (assay at); Leptospira interrogans [Xu 2004]

Temperature optimum:
- 30 °C; Methanocaldococcus jannaschii [Atsumi 2008]
- 37 °C; Leptospira interrogans [Xu 2004]
- 37 °C (activity assay); Leptospira interrogans [Ma 2008]
- 37 °C (enzymatic activity assay); Leptospira interrogans [Ma 2008]
- 37 °C (enzyme assay); Geobacter sulfurreducens [Risso 2008]
- 50 °C (assay at); Methanocaldococcus jannaschii [Howell 1999]

Temperature range:
- temperature profile, overview; Leptospira interrogans [Xu 2004]
- 30-70 °C; Methanocaldococcus jannaschii [Atsumi 2008]
- 30-70 °C (directed evolution of CimA enhances the specific activity over a wide temperature range); Methanocaldococcus jannaschii [Atsumi 2008]

Thermal stability:
- 40 °C (80% of maximal activity within this range); Leptospira interrogans [Xu 2004]

Crystal structure:
- C-terminal regulatory domain of CMS (CMSC) in complex with isoleucine, by hanging-drop vapour diffusion method. Crystals of CMSC belong to space group C222 (type I) with unit cell parameters a = 62.6 A, b = 98.4 A and c = 40.1 A, refined to 2.5 A resolution. Type II crystals of CMSC grown at room temperature belong to space group C2 with unit cell parameters a = 61.3 A, b = 97.9 A, c = 40.0 A and beta = 91.4, refined to 2.0 A resolution. Type III crystals of CMSC grown at 4°C belong to space group C222 with unit cell parameters a = 108.2 A, b = 118.6 A and c = 63.6 A, refined to 2.7 A resolution. CMSC consists of six beta-strands forming two anti-parallel beta-sheets and two alpha-helices and assumes a betaalphabeta three-layer sandwich structure. The inhibitor isoleucine is bound in a pocket at the dimer interface and has both hydrophobic and hydrogen-bonding interactions with several conserved residues of both subunits; Leptospira interrogans [Zhang 2009]
- full-length LiCMS protein is used for the crystallization experiments, which are performed at room temperature (20°C) using the hanging-drop vapour-diffusion method. Crystal structures of the catalytic domain of LiCMS and its complexes with substrates; Leptospira interrogans [Ma 2008]
- hanging-drop vapor diffusion, in 20 mM Tris-HCl, pH 8.4 with 50 mM NaCl; Leptospira interrogans [Zhang 2009]
- the crystal structures of LiCMSN, the N-terminal catalytic domain, in complex with malonate at 2.0 A resolution, in complex with pyruvate at 2.6 A resolution, and in complex with pyruvate and acetyl-CoA at 2.5 A are reported; Leptospira interrogans [Ma 2008]
- the crystal structures of the catalytic domains of LiCMS and its complexes with substrates are solved; Leptospira interrogans [Ma 2008]

Cloning:
- expressed in Escherichia coli; Leptospira interrogans, Methanocaldococcus jannaschii [Ma 2008, Atsumi 2008]
- expressed in Escherichia coli BL21(DE3) and BW25113 cells; Methanocaldococcus jannaschii [Webb 2018]
- expressed in Escherichia coli DH5alpha cells; Leptospira interrogans [Wang 2014]
- expressed in Escherichia coli MG1655 cells; Methanocaldococcus jannaschii, Escherichia coli [Wu 2016, Wu 2017, Parimi 2017]
- expressed in Escherichia coli XL1-Blue cells; Methanocaldococcus jannaschii [Yang 2014]
- expressed in Saccharomyces cerevisiae; Methanocaldococcus jannaschii, Leptospira interrogans, Geobacter sulfurreducens [Shi 2016]
- expression in Escherichia coli; Leptospira interrogans, Methanocaldococcus jannaschii [Xu 2004, Parimi 2017]
- expression in Escherichia coli BL21 Star DE3 cells; Methanocaldococcus jannaschii [Atsumi 2008]
- full-length and mutant CMS; Leptospira interrogans [Zhang 2009]
- gene cimA, DNA and amino acid sequence determination and analysis, expression as His6-tagged enzyme in Escherichia coli; Leptospira interrogans [Xu 2004]
- gene MJ1392 or cimA, DNA and amino acid sequence determination and analysis, functional overexpression in Escherichia coli strain BL21(DE3); Methanocaldococcus jannaschii [Howell 1999]
- into the pET-28b vector for expression in Escherichia coli BL21DE3 cells; Leptospira interrogans [Ma 2008]
- into the vector pET-28b for expression of the protein in Escherichia coli BL21DE3 cells; Leptospira interrogans [Ma 2008]
- the modified citramalate synthase gene cimA from Methanococcus jannaschii is expressed in Escherichia coli. Gene knockouts and fermentation optimization improve citramalate production from glycerol and also reduce acetate accumulation. Near elimination of acetate formation necessitates deletions in genes for both pathways associated with acetate formation: ackA coding acetate kinase, pta coding phosphotransacetylase, and poxB coding pyruvate oxidase; Methanocaldococcus jannaschii [Wu 2017]

Purification:
- affinity chromatography using a Ni2+-NTA (Ni2+-nitrilotriacetate) Superflow column; Leptospira interrogans [Ma 2008]
- by affinity chromatography using a Ni2+-NTA Superflow column, the N-terminal His6-tag is removed by thrombin digestion, subsequently an anion-exchange Q-column is applied; Leptospira interrogans [Ma 2008]
- by using Ni-nitrilotriacetic spin columns; Methanocaldococcus jannaschii [Atsumi 2008]
- cells are centrifuged, pellet sonicated, resuspended in 0.1 M N-tris(hydroxymethyl)methyl-2-aminoethanesulfonic acid buffer, pH 7.5; Thermoanaerobacter sp. X514 [Feng 2009]
- full-length and mutant CMS; Leptospira interrogans [Zhang 2009]
- recombinant CimA 26.5fold from Escherichia coli strain BL21(DE3) by ammonium sulfate fractionation and heat treatment at 60°C for 10 min, followed by gel filtration; Methanocaldococcus jannaschii [Howell 1999]
- recombinant His6-tagged enzyme 14.3fold from Escherichia coli by nickel affinity chromatography to homogeneity; Leptospira interrogans [Xu 2004]
- using a Ni2+-NTA Superflow column and an anion-exchange Q-column, the tag is removed by cleavage with thrombin; Leptospira interrogans [Ma 2008]
- with Ni-nitrilotriacetic acid spin columns; Methanocaldococcus jannaschii [Atsumi 2008]

Application:
- biofuel production (advantage of the growth phenotype associated with 2-keto acid deficiency to construct a hyperproducer of 1-propanol and 1-butanol by evolving citramalate synthase (CimA) from Methanococcus jannaschii); Methanocaldococcus jannaschii [Atsumi 2008]
- biotechnology (fermentation of C5 and C6 sugars to ethanols and other metabolites under thermophilic conditions); Thermoanaerobacter sp. X514 [Feng 2009]
- energy production (the citratmalate pathway is enhanced for the production of 1-propanol and 1-butanol); Methanocaldococcus jannaschii [Atsumi 2008]
- medicine (Leptospira interrogans is the causative agent for leptospirosis, LiCMS is an atttractive target for the development of antibacterial agents); Leptospira interrogans [Ma 2008]
- medicine (catalyses the first reaction of the pathway which converts pyruvate and acetyl-CoA into citramalate, thus making it an attractive target for the development of antibacterial agents); Leptospira interrogans [Ma 2008]
- synthesis (synthesis of citramalate at high yield by Escherichia coli overexpressing citramalate synthase. Citramalate is a chemical precursor to the industrially important methacrylic acid. Acetate is an undesirable by-product potentially formed from pyruvate and acetyl-CoA, the precursors of citramalate during aerobic growth of Escherichia coli. Gene deletions critical to reducing acetate accumulation during aerobic growth and citramalate production are ifdentified in metabolically engineered Escherichia coli strains. The key knockouts critical to minimizing acetate formation are identified as pta, ackA and poxB); Methanocaldococcus jannaschii [Parimi 2017]
- synthesis (synthesis of citramalic acid from glycerol by metabolically engineered Escherichia coli); Methanocaldococcus jannaschii [Wu 2017]
- synthesis (the autrotrophic micro-organism may be engineered for robust butanol and propanol production from 2-ketobutyrate, which is an intermediate in the isoleucine biosynthesis pathway); Crocosphaera subtropica ATCC 51142 [Wu 2010]

Names used:
- CimA; Leptospira interrogans, Methanocaldococcus jannaschii, Geobacter sulfurreducens, Thermoanaerobacter sp., Dehalococcoides mccartyi 195, Crocosphaera subtropica ATCC 51142, Escherichia coli [Xu 2004, Howell 1999, Atsumi 2008, Risso 2008, Feng 2009, Tang 2009, Wu 2010, Wang 2014, Yang 2014, Wu 2016, Wu 2017, Parimi 2017, Shi 2016]
- cimA protein; Thermoanaerobacter sp. X514 [Feng 2009]
- CimA3.7; Methanocaldococcus jannaschii [Yang 2014, Webb 2018]
- citramalate lyase; Leptospira interrogans, Methanocaldococcus jannaschii, Geobacter sulfurreducens [Ma 2008, Atsumi 2008, Risso 2008]
- citramalate synthase; Leptospira interrogans, Methanocaldococcus jannaschii, Thermoanaerobacter sp., Thermoanaerobacter sp. X514, Dehalococcoides mccartyi 195, Rhodospirillum rubrum, Crocosphaera subtropica ATCC 51142, Escherichia coli, Geobacter sulfurreducens [Xu 2004, Ma 2008, Atsumi 2008, Feng 2009, Zhang 2009, Tang 2009, Berg 2009, Wu 2010, Wang 2014, Yang 2014, Wu 2016, Wu 2017, Parimi 2017, Webb 2018, Shi 2016]
- CMS; Leptospira interrogans [Zhang 2009]
- DET0825; Dehalococcoides mccartyi 195 [Tang 2009]
- LA2350; Leptospira interrogans [Xu 2004]
- LiCMS; Leptospira interrogans [Ma 2008, Zhang 2009]
- LiCMSC (regulatory domain of C-terminus of LiCMS); Leptospira interrogans [Zhang 2009]

References:
[Xu 2004] Xu, H.; Zhang, Y.; Guo, X.; Ren, S.; Staempfli, A.A.; Chiao, J.; Jiang, W.; Zhao, G. Isoleucine biosynthesis in Leptospira interrogans serotype lai strain 56601 proceeds via a threonine-independent pathway (2004), J. Bacteriol., 186, 5400-5409.
[Howell 1999] Howell, D.M.; Xu, H.; White, R.H. (R)-citramalate synthase in methanogenic archaea (1999), J. Bacteriol., 181, 331-333.
[Ma 2008] Ma, J.; Zhang, P.; Zhang, Z.; Zha, M.; Xu, H.; Zhao, G.; Ding, J. Molecular basis of the substrate specificity and the catalytic mechanism of citramalate synthase from Leptospira interrogans (2008), Biochem. J., 415, 45-56.
[Atsumi 2008] Atsumi, S.; Liao, J.C. Directed evolution of Methanococcus jannaschii citramalate synthase for biosynthesis of 1-propanol and 1-butanol by Escherichia coli (2008), Appl. Environ. Microbiol., 74, 7802-7808.
[Risso 2008] Risso, C.; Van Dien, S.J.; Orloff, A.; Lovley, D.R.; Coppi, M.V. Elucidation of an alternate isoleucine biosynthesis pathway in Geobacter sulfurreducens (2008), J. Bacteriol., 190, 2266-2274.
[Feng 2009] Feng, X.; Mouttaki, H.; Lin, L.; Huang, R.; Wu, B.; Hemme, C.L.; He, Z.; Zhang, B.; Hicks, L.M.; Xu, J.; Zhou, J.; Tang, Y.J. Characterization of the central metabolic pathways in Thermoanaerobacter sp. strain X514 via isotopomer-assisted metabolite analysis (2009), Appl. Environ. Microbiol., 75, 5001-5008.
[Zhang 2009] Zhang, P.; Ma, J.; Zhang, Z.; Zha, M.; Xu, H.; Zhao, G.; Ding, J. Molecular basis of the inhibitor selectivity and insights into the feedback inhibition mechanism of citramalate synthase from Leptospira interrogans (2009), Biochem. J., 421, 133-143.
[Tang 2009] Tang, Y.J.; Yi, S.; Zhuang, W.Q.; Zinder, S.H.; Keasling, J.D.; Alvarez-Cohen, L. Investigation of carbon metabolism in "Dehalococcoides ethenogenes" strain 195 by use of isotopomer and transcriptomic analyses (2009), J. Bacteriol., 191, 5224-5231.
[Berg 2009] Berg, I.; Ivanovsky, R. Enzymes of the citramalate cycle in Rhodospirillum rubrum (2009), Microbiology, 78, 16-24.
[Wu 2010] Wu, B.; Zhang, B.; Feng, X.; Rubens, J.; Huang, R.; Hicks, L.; Pakrasi, H.; Tang, Y. Alternative isoleucine synthesis pathway in cyanobacterial species (2010), Microbiology, 156, 596-602.
[Wang 2014] Wang, Q.; Liu, X.; Qi, Q. Biosynthesis of poly(3-hydroxybutyrate-co-3-hydroxyvalerate) from glucose with elevated 3-hydroxyvalerate fraction via combined citramalate and threonine pathway in Escherichia coli (2014), Appl. Microbiol. Biotechnol., 98, 3923-3931 .
[Yang 2014] Yang, J.; Choi, Y.; Lee, S.; Kang, K.; Lee, H.; Oh, Y.; Lee, S.; Park, S.; Lee, S. Metabolic engineering of Escherichia coli for biosynthesis of poly(3-hydroxybutyrate-co-3-hydroxyvalerate) from glucose (2014), Appl. Microbiol. Biotechnol., 98, 95-104 .
[Wu 2016] Wu, X.; Eiteman, M.A. Production of citramalate by metabolically engineered Escherichia coli (2016), Biotechnol. Bioeng., 113, 2670-2675 .
[Wu 2017] Wu, X.; Eiteman, M.A. Synthesis of citramalic acid from glycerol by metabolically engineered Escherichia coli (2017), J. Ind. Microbiol. Biotechnol., 44, 1483-1490 .
[Parimi 2017] Parimi, N.S.; Durie, I.A.; Wu, X.; Niyas, A.M.M.; Eiteman, M.A. Eliminating acetate formation improves citramalate production by metabolically engineered Escherichia coli (2017), Microb. Cell Fact., 16, 114 .
[Webb 2018] Webb, J.P.; Arnold, S.A.; Baxter, S.; Hall, S.J.; Eastham, G.; Stephens, G. Efficient bio-production of citramalate using an engineered Escherichia coli strain (2018), Microbiology, 164, 133-141 .
[Shi 2016] Shi, S.; Si, T.; Liu, Z.; Zhang, H.; Ang, E.L.; Zhao, H. Metabolic engineering of a synergistic pathway for n-butanol production in Saccharomyces cerevisiae (2016), Sci. Rep., 6, 25675 .